# MAS1
Class: G protein-coupled receptor
Family: Mas1, BB3/Brs3, GPR17
Genes: human MAS1; mouse Mas1; rat Mas1

Ligands:
- AR234958 (agonist; pEC50 7.0; human; PMID 29928987)
- AR234960 (agonist, full agonist; pEC50 6.1-6.5; human; PMID 22003054)
- AR234960 (agonist, full agonist; pEC50 5.8-6.8; rat; PMID 22003054)
- AVE 0991 (agonist, full agonist; pIC50 7.3; mouse; PMID 15326087)
- CGEN-856 (agonist, full agonist; pEC50 6.2; human; PMID 18854305, 20479330)
- CGEN-857 (agonist, full agonist; pEC50 6.0; human; PMID 18854305, 20479330)
- MBP7 (agonist, full agonist; pEC50 4.4; rat; PMID 16336942)
- [125I]angiotensin-(1-7) (human, mouse, rat) (agonist, full agonist; pKd 9.1; mouse; PMID 12829792)
- angiotensin-(1-7) [AGT|Agt|Agt] (agonist; pIC50 8.2; mouse; PMID 12829792)
- angiotensin-(1-7) [AGT|Agt|Agt] (agonist; pKi 7.3; mouse; PMID 21670420)
- neuropeptide FF [NPFF|Npff|Npff] (agonist, full agonist; pEC50 6.4; mouse; PMID 11551509)
- AR244555 (antagonist, inverse agonist; pIC50 6.5; rat; PMID 22003054)
- AR244555 (antagonist, inverse agonist; pIC50 6.7; human; PMID 22003054)
- AR291903 (antagonist, inverse agonist; pEC50 8.0; human; PMID 29928987)
- AR305352 (antagonist, inverse agonist; pIC50 6.8; human; PMID 22003054)
- AR305352 (antagonist, inverse agonist; pIC50 6.5; rat; PMID 22003054)
- [D-Ala7]-angiotensin(1-7) (antagonist; pIC50 9.5; mouse; PMID 12829792)
- [D-Ala7]-angiotensin(1-7) (antagonist; pKi 8.3; mouse; PMID 21670420)